Pathway figure: Bid can be activated by multiple proteases in response to a variety of pathophysiological signals
Paper: Rejuvenating Bi(d)ology. SS Zinkel, et al. Oncogene. ;32(27):3213-3219. PMC4037911, F1
Text mining of the figure suggests these Homo sapiens genes: FADD, XIAP, BID, MTCH2, BAX

Caption: Bid can be activated by multiple proteases in response to a variety of pathophysiological signals. Cleaved Bid is recruited to the mitochondria with the participation of MTCH2, a mitochondrial outer membrane protein that interacts with Bid. Bid can interact with the multi-domain anti-death Bcl-2 family members, Bax and Bak, to induce their oligomerization, leading to the formation of a membrane pore and the release of molecules residing at the intermembrane space. Bid can also interact with cardiolipin, located at the contact site of the outer membranes, to promote cristae reorganization, which is also facilitated by ROS that could be resulted from the activation of the permeability transition pore under the influence of Bid. Cristae reorganization can cause the mobilization of cytochrome c residing at the inner membranes to maximize their release into the cytosol through the Bax/Bak pore. Although released cytochrome c is important for the activation of caspase-9 through the apoptosome, Smac is needed to reverse the suppression of caspase-9 and effector caspases by XIAP. This mitochondrial pathway is particularly critical in death receptor-initiated apoptosis in type II cells, such as hepatocytes, but would also have an important roles in amplifying apoptosis in other scenarios.
